# TBC1 domain family member 14
KEGG ortholog K20167
Symbol: TBC1D14

## Functional classification
* KEGG Orthology (KO) > Brite Hierarchies > Protein families: genetic information processing > Membrane trafficking
* Membrane trafficking > Protein recycling > Rab GTPases and associated proteins > Rab11 associated proteins

## Genes in model organisms
* Homo sapiens (human): TBC1D14
* Mus musculus (house mouse): Tbc1d14
* Caenorhabditis elegans (nematode): tbc-12
* Rattus norvegicus (rat): Tbc1d14
* Danio rerio (zebrafish): tbc1d14

## Cross-references
* GO: 0005096 0017137

## References
* Longatti A et al. TBC1D14 regulates autophagosome formation via Rab11- and ULK1-positive recycling endosomes. J Cell Biol 197:659-75 (2012) doi:10.1083/jcb.201111079
